Cardioprotection by SGLT2 Inhibitors—Does It All Come Down to Na+?
Cardioprotection by SGLT2 Inhibitors—Does It All Come Down to Na+?. Maximilian Trum, et al. Int J Mol Sci. 2021 Aug;22(15):7976. PMC8347698, F3

Overview of potential SGLT2i targets relevant for ion homeostasis in the heart. SGLT2i directly reduces (via inhibition of Late INa, NHE1 and potentially SGLT1) intracellular Na+ accumulation in the failing heart. Decreased [Na+]i in turn improves mitochondrial function (see ) and thus may contribute to the decrease in mitochondrial ROS formation observed with SGLT2i treatment. Reduction of oxidative stress attenuates oxidative CaMKII activation, which, together with decreased [Na+]i, improves cellular Ca2+ handling and leads to improved diastolic and systolic function. Moreover, both restoration of Ca2+ homeostasis and CaMKII inhibition are antiarrhythmic. Downward-pointing arrows denote reduction or inhibition of a signaling pathway. Upward-pointing arrows denote stimulation or enhancement of a pathway. NHE1, Na+/H+ exchanger 1; SGLT1, sodium-glucose co-transporter 1; ROS, reactive oxygen species; CaMKII, Ca2+/calmodulin-dependent protein kinase II; [Na+]i, cytosolic Na+ concentration.
